bacterial non-heme ferritin
Rhea reaction RHEA:11972

Enzyme classification: EC 1.16.3.2, bacterial non-heme ferritin
Equation: 4 Fe(2+) + O2 + 6 H2O = 4 iron(III) oxide-hydroxide + 12 H(+)
Left side:
- 4 x Fe(2+) [iron(2+)]: CHEBI:29033; formula Fe, charge 2; SMILES [Fe+2]
- O2 [dioxygen]: CHEBI:15379; formula O2, charge 0; SMILES O=O
- 6 x H2O [water]: CHEBI:15377; formula H2O, charge 0; SMILES O
Right side:
- 4 x iron(III) oxide-hydroxide [iron(III) oxide-hydroxide(1−)]: CHEBI:78619; formula FeO2, charge -1; SMILES O=[Fe][O-]
- 12 x H(+) [hydron]: CHEBI:15378; formula H, charge 1; SMILES [H+]
Reaction SMILES (left to right): [Fe+2].[Fe+2].[Fe+2].[Fe+2].O=O.[H]O[H].[H]O[H].[H]O[H].[H]O[H].[H]O[H].[H]O[H]>>O=[Fe][O-].O=[Fe][O-].O=[Fe][O-].O=[Fe][O-].[H+].[H+].[H+].[H+].[H+].[H+].[H+].[H+].[H+].[H+].[H+].[H+]
Status: approved, chemically balanced.
Cross-references: EcoCyc RXN-15294; MetaCyc RXN-15294
Comment: Multi-step reaction RHEA:12496 and RHEA:17249

Enzymes curated in Swiss-Prot (23 proteins, 23 organisms):
- Escherichia coli (strain K12): ftnA, Bacterial non-heme ferritin (P0A998; experimental; PMID:24380371)
- Bacteroides fragilis (strain 638R): ftnA, Bacterial non-heme ferritin (E1WS50)
- Bacteroides fragilis (strain YCH46): ftnA, Bacterial non-heme ferritin (P0CJ83)
- Campylobacter jejuni subsp. jejuni serotype O:2 (strain ATCC 700819 / NCTC 11168): ftn, Bacterial non-heme ferritin (Q46106)
- Escherichia coli O157:H7: ftnA, Bacterial non-heme ferritin (P0A9A0)
- Escherichia coli O6:H1 (strain CFT073 / ATCC 700928 / UPEC): ftnA, Bacterial non-heme ferritin (P0A999)
- Haemophilus influenzae (strain ATCC 51907 / DSM 11121 / KW20 / Rd): ftnA, Probable bacterial non-heme ferritin (P43707)
- Helicobacter pylori (strain ATCC 700392 / 26695) (Campylobacter pylori): ftnA, Bacterial non-heme ferritin (P52093)
- Helicobacter pylori (strain J99 / ATCC 700824) (Campylobacter pylori J99): ftnA, Bacterial non-heme ferritin (Q9ZLI1)
- Shigella flexneri: ftnA, Bacterial non-heme ferritin (P0A9A1)
- Staphylococcus aureus (strain COL): ftnA, Bacterial non-heme ferritin (Q5HEN0)
- Staphylococcus aureus (strain MRSA252): ftnA, Bacterial non-heme ferritin (Q6GFG4)
- Staphylococcus aureus (strain MSSA476): ftnA, Bacterial non-heme ferritin (Q6G840)
- Staphylococcus aureus (strain MW2): ftnA, Bacterial non-heme ferritin (Q7A0H5)
- Staphylococcus aureus (strain Mu50 / ATCC 700699): ftnA, Bacterial non-heme ferritin (Q99SZ3)
- Staphylococcus aureus (strain N315): ftnA, Bacterial non-heme ferritin (Q7A4R2)
- Staphylococcus aureus (strain NCTC 8325 / PS 47): ftnA, Bacterial non-heme ferritin (Q2FWZ8)
- Staphylococcus aureus (strain USA300): ftnA, Bacterial non-heme ferritin (Q2FFK2)
- Staphylococcus aureus (strain bovine RF122 / ET3-1): ftnA, Bacterial non-heme ferritin (Q2YU34)
- Staphylococcus epidermidis (strain ATCC 12228 / FDA PCI 1200): ftnA, Bacterial non-heme ferritin (Q8CNP5)
- Staphylococcus epidermidis (strain ATCC 35984 / DSM 28319 / BCRC 17069 / CCUG 31568 / BM 3577 / RP62A): ftnA, Bacterial non-heme ferritin (Q5HN41)
- Staphylococcus haemolyticus (strain JCSC1435): ftnA, Bacterial non-heme ferritin (Q4L7K6)
- Staphylococcus saprophyticus subsp. saprophyticus (strain ATCC 15305 / DSM 20229 / NCIMB 8711 / NCTC 7292 / S-41): ftnA, Bacterial non-heme ferritin (Q49YT7)

Literature: PMID:24380371, PMID:11254384
